Candidate Homo sapiens genes, from OCR of the figure and alias matching: KRAS, EGFR, PRMT5, STAT3
Candidate Mus musculus genes, from OCR of the figure and alias matching: Kras, Egfr, Prmt5, Bc1, Stat3

Caption: The myriad and varied interactions between NF-κB signaling in cancer and the tumor microenvironment (TME). (A) Increased NF-κB activation in cancer cells can result in the release of proinflammatory cytokines into the TME. This results in stimulation of cancer-associated fibroblasts (CAFs), immune cell infiltrates (such as macrophages) and noncancerous cells to release IL-6 and TNFα, as well as promoting STAT3 activation. Release of these factors back into the TME further enhances NF-κB activation in cancer cells. (B) Mutations of proteins in other pathways or lack of expression of those proteins have been shown to enhance NF-κB activation. These include mutant EGFR and KRAS in the RAS-RAF signaling pathway as well as miRNAs in numerous signaling pathways. Dysregulation of key regulators in NF-κB signaling such as PRMT5 can also contribute to upregulation of NF-κB activity. (C) NF-κB downstream target genes can act to promote a proinflammatory microenvironment by promoting the release of antiapoptotic factors such as Bcl-xL and Bcl-2, proinflammatory factors TNFα and IL-6, angiogenic factors VEGF and IL8 and proinflammatory chemokines. Furthermore, release of pro-inflammatory cytokines can restimulate NF-κB activation. All these factors contribute to a continual stimulation of NF-κB signaling and an increasingly pro-inflammatory environment.
Paper: The Pivotal Player: Components of NF-κB Pathway as Promising Biomarkers in Colorectal Cancer. Matthew Martin, et al. Int J Mol Sci. 2021 Jul;22(14):7429. PMC8303169, F3
Pathway figure: Pivotal Player: Components of NFKB Pathway as Promising Biomarkers in Colorectal Cancer
